Regulator of sigma S factor FliZ (fliZ, b1921, UniProt P52627)

Organism: Escherichia coli K-12 MG1655
General function: regulation of nucleic acid-templated transcription
Specific function: During the post-exponential growth phase transiently interferes with RpoS (sigma S) activity without affecting expression of RpoS itself. It is probably not an anti-sigma factor as its overexpression is detrimental in rapidly growing cells where there is almost no sigma S factor. There is a strong overlap between Crl-activated genes and FliZ-down-regulated genes. FliZ acts as a timing device for expression of the genes for the adhesive curli fimbriae by indirectly decreasing expression of the curli regulator CsgD.

Gene Ontology:
Function: core promoter binding; DNA integration; regulation of bacterial-type flagellum-dependent cell motility; regulation of nucleic acid-templated transcription; sigma factor antagonist activity